PDGFR beta
Mus musculus, Phospho.ELM

Substrates and sites (2):
- Pdgfrb (platelet derived growth factor receptor, beta polypeptide): Y856 LARDIMRDSNYISKGSTYLPL; PMID 2479827
- Pik3r1 (phosphoinositide-3-kinase regulatory subunit 1): Y508 CQTQERYSKEYIGKFKREGNE; PMID 8086421
